# 2-methyl fatty acid

SwissLipids class SLM:000597608.
Parent class: branched-chain fatty acid
Formula: C3H4O2R
SMILES: CC([*])C([O-])=O
ChEBI: CHEBI:83976
Lipid structures in the class: 3